A KEGG ortholog group

Functional classification
* KEGG Orthology (KO) > Brite Hierarchies > Protein families: signaling and cellular processes > Transporters
* Transporters > Other transporters > Electrochemical potential-driven transporters

This ortholog is L-carnitine/gamma-butyrobetaine antiporter.
KEGG ortholog K05245
Symbol: caiT

Genes in model organisms
* Escherichia coli K-12 MG1655: caiT

Cross-references
* COG: COG1292
* TC: 2.A.15.2

References
* Eichler K et al. Molecular characterization of the cai operon necessary for carnitine metabolism in Escherichia coli. Mol Microbiol 13:775-86 (1994) PMID:7815937
